MNXR172979: reaction in the MetaNetX namespace

Reaction: Val-Pro-Arg (MNXM1100254) + coumarin 120 (MNXM16857) = Val-Pro-Arg-7-Amino-4-methylcoumarin (MNXM1100255) + H2O (WATER)
Not balanced or not checked.
Compounds:
- Val-Pro-Arg (MNXM1100254; sabiorkM:31316)
- coumarin 120 (MNXM16857; chebi:51771), C10H9NO2, charge 0, SMILES CC1=CC(=O)OC2=CC(N)=CC=C12
- Val-Pro-Arg-7-Amino-4-methylcoumarin (MNXM1100255; sabiorkM:31317)
- H2O (WATER; mnx:WATER), H2O, charge 0, SMILES [H]O[H]
EC numbers: 3.4.21

The same reaction in each source database:
- SABIO-RK 15213: H2O + Val-Pro-Arg-7-Amino-4-methylcoumarin = NH2Mec + Val-Pro-Arg
